# Ferricrocin
KEGG compound C23201

[Properties]
  Formula: C28H44N9O13. Fe
  Exact mass: 770.2408
  Mol weight: 770.55

[Pathways]
  Biosynthesis of various siderophores (map00975)
  Metabolic pathways (map01100)
  Biosynthesis of secondary metabolites (map01110)

[Modules]
  Ferricrocin biosynthesis, ornithine => ferricrocin (M01070)

[Classification]
  Secondary metabolites in pathway maps [br08011.html] > Biosynthetic pathways and modules of secondary metabolites

[Cross-references]
  PubChem: 530846648
